xylt1 (ZFIN:ZDB-GENE-111017-2)
GO-CAM causal activity model. Organism: Danio rerio.

Annotated activities:
- xylt1 acts causally upstream of or within proteoglycan biosynthetic process [mutant phenotype: PMID 21901110]
- xylt1 acts causally upstream of or within embryonic cranial skeleton morphogenesis [mutant phenotype: PMID 21901110]